Malonyl-CoA biosynthesis in Escherichia coli O9:H4 (strain HS)

Class: Lipid metabolism

Sub-pathway: malonyl-CoA from acetyl-CoA
Step 1 of 1: Acetyl-coenzyme A carboxylase carboxyl transferase subunit alpha, gene accA (EcHS_A0187), UniProt A7ZWD1, EC 2.1.3.15
  N(6)-carboxybiotinyl-L-lysyl-[protein] + acetyl-CoA = N(6)-biotinyl-L-lysyl-[protein] + malonyl-CoA [RHEA:54728]
  Location: Cytoplasm
  Evidence for the pathway: by sequence model
Step 1 of 1: Acetyl-coenzyme A carboxylase carboxyl transferase subunit beta, gene accD (EcHS_A2467), UniProt A8A2I5, EC 2.1.3.15
  N(6)-carboxybiotinyl-L-lysyl-[protein] + acetyl-CoA = N(6)-biotinyl-L-lysyl-[protein] + malonyl-CoA [RHEA:54728]
  Cofactors: Zn(2+)
  Location: Cytoplasm
  Evidence for the pathway: by sequence model
